MNXR123284: nitrate reductase (quinone)

Reaction: nitrite [side 1] + a ubiquinone [side 2] + H2O [side 1] = a ubiquinol [side 2] + nitrate [side 1]
Not balanced or not checked. Transport between compartments.
EC numbers: 1.7.5.1 (nitrate reductase (quinone))

The same reaction in each source database:
- MetaCyc RXN0-6369: a ubiquinol [inside] + nitrate [outside] => a ubiquinone [inside] + nitrite [outside] + H2O [outside]
